# RFU1

Organism: Saccharomyces cerevisiae S288C
Source: Gene Ontology annotations (SGD)

Repressed targets (1):
- DOA4 (S000002476), ubiquitin-specific protease DOA4: target of enzyme inhibitor activity, direct assay, PMID 19410548

Regulator gene: S000004063, Rfu1p
